Relations between molecules in a Homo sapiens pathway from NCI Pathway Interaction Database (part 1 of 3).
Pathway Commons derived these pairs by rule from the database's reactions. Any PMIDs belong to those reactions, and may not test the pair.

- GTP affects MAP2K4 [PMID 7600582, 7992057, 8910292, 9305638, 9889102, 10385525 and 10 more]; TRPC6 [PMID 17079490, 17197445].
- sphingosine 1-phosphate affects RAC1 [PMID 7627555, 9808620, 9854026, 9860979, 10640397, 10727406 and 50 more].
- estrogen affects AKT1 [PMID 9094314, 12538620, 15048073, 15339792, 15843522, 16894566 and 2 more].
- AKT1 changes the state of BAD [PMID 9346240, 9381178, 9580112, 9636168, 9651683, 10082559 and 121 more]; RAC1 [PMID 7627555, 9808620, 9860979, 10617634, 10727406, 11257116 and 45 more].
- Each of BLK, FGR changes the state of ARFGAP1 [PMID 1708307, 8125934, 8316840, 8903320, 9115251, 9388229 and 14 more]; CALM1, CALM2, CALM3 [PMID 1708307, 8125934, 8316840, 8903320, 9115251, 9398617 and 16 more]; CHN2 [PMID 1708307, 8125934, 8316840, 8903320, 9115251, 9398617 and 14 more]; HRAS [PMID 1379346, 1708307, 7637786, 7684828, 7828890, 8125934 and 44 more]; KRAS [PMID 1708307, 8125934, 8316840, 8903320, 9115251, 9398617 and 16 more]; NFATC2 [PMID 1708307, 8125934, 8316840, 8903320, 9115251, 9398617 and 14 more]; NRAS [PMID 1379346, 1708307, 8125934, 8316840, 8903320, 9115251 and 24 more]; PRKCA [PMID 1708307, 8125934, 8316840, 8319594, 8486706, 8903320 and 22 more]; PRKCB, PRKCG [PMID 1708307, 8125934, 8316840, 8319594, 8903320, 9115251 and 16 more]; PRKCD [PMID 1708307, 7935392, 8125934, 8316840, 8319594, 8903320 and 21 more]; PRKCE [PMID 1708307, 7737351, 8125934, 8316840, 8319594, 8486706 and 20 more]; PRKCH [PMID 1708307, 8125934, 8316840, 8319594, 8903320, 9115251 and 14 more]; PRKCQ [PMID 1708307, 3919143, 8125934, 8316840, 8319594, 8903320 and 20 more]; PRRT2 [PMID 1708307, 8125934, 8316840, 8903320, 9115251, 9398617 and 15 more]; RASGRP1 [PMID 1708307, 8125934, 8316840, 8903320, 9115251, 9398617 and 15 more]; RASGRP2 [PMID 1708307, 8125934, 8316840, 8903320, 9115251, 9398617 and 15 more]; RRAS [PMID 1708307, 8125934, 8316840, 8903320, 9115251, 9228027 and 22 more]; TRPC3 [PMID 1708307, 8125934, 8316840, 8903320, 9115251, 9398617 and 14 more].
- BLNK changes the state of ARFGAP1 [PMID 1319997, 1708307, 2558572, 3144974, 8125934, 8316840 and 21 more]; CALM1, CALM2, CALM3 [PMID 1319997, 1708307, 2558572, 3144974, 8125934, 8316840 and 23 more]; CHN2 [PMID 1319997, 1708307, 2558572, 3144974, 8125934, 8316840 and 21 more]; HRAS [PMID 1319997, 1379346, 1708307, 2558572, 3144974, 7637786 and 51 more]; KRAS [PMID 1319997, 1708307, 2558572, 3144974, 8125934, 8316840 and 23 more]; NFATC2 [PMID 1319997, 1708307, 2558572, 3144974, 8125934, 8316840 and 21 more]; NRAS [PMID 1319997, 1379346, 1708307, 2558572, 3144974, 8125934 and 31 more]; PRKCA [PMID 1319997, 1374290, 1376928, 1599430, 1705565, 1708307 and 48 more]; PRKCB [PMID 1319997, 1374290, 1376928, 1599430, 1705565, 1708307 and 39 more]; PRKCD [PMID 1319997, 1374290, 1376928, 1599430, 1705565, 1708307 and 38 more]; PRKCE [PMID 1319997, 1374290, 1376928, 1599430, 1705565, 1708307 and 38 more]; PRKCG [PMID 1319997, 1374290, 1376928, 1599430, 1705565, 1708307 and 35 more]; PRKCH [PMID 1319997, 1374290, 1376928, 1599430, 1705565, 1708307 and 32 more]; PRKCQ [PMID 1319997, 1374290, 1376928, 1599430, 1705565, 1708307 and 38 more]; PRRT2 [PMID 1319997, 1708307, 2558572, 3144974, 8125934, 8316840 and 22 more]; RASGRP1 [PMID 1319997, 1374290, 1376928, 1599430, 1705565, 1708307 and 40 more]; RASGRP2 [PMID 1319997, 1374290, 1376928, 1599430, 1705565, 1708307 and 34 more]; RRAS [PMID 1319997, 1708307, 2558572, 3144974, 8125934, 8316840 and 29 more]; TRPC3 [PMID 1319997, 1374290, 1376928, 1599430, 1705565, 1708307 and 36 more].
- BTK changes the state of ARFGAP1 [PMID 1319997, 1708307, 2558572, 3144974, 8125934, 8316840 and 21 more]; CALM1, CALM2, CALM3 [PMID 1319997, 1708307, 2558572, 3144974, 8125934, 8316840 and 23 more]; CHN2 [PMID 1319997, 1708307, 2558572, 3144974, 8125934, 8316840 and 21 more]; HRAS [PMID 1319997, 1379346, 1708307, 2558572, 3144974, 7637786 and 51 more]; KRAS [PMID 1319997, 1708307, 2558572, 3144974, 8125934, 8316840 and 23 more]; NFATC2 [PMID 1319997, 1708307, 2558572, 3144974, 8125934, 8316840 and 21 more]; NRAS [PMID 1319997, 1379346, 1708307, 2558572, 3144974, 8125934 and 31 more]; PRKCA [PMID 1319997, 1374290, 1376928, 1599430, 1705565, 1708307 and 54 more]; PRKCB [PMID 1319997, 1374290, 1376928, 1599430, 1705565, 1708307 and 45 more]; PRKCD [PMID 1319997, 1374290, 1376928, 1599430, 1705565, 1708307 and 54 more]; PRKCE [PMID 1319997, 1374290, 1376928, 1599430, 1705565, 1708307 and 45 more]; PRKCG [PMID 1319997, 1374290, 1376928, 1599430, 1705565, 1708307 and 35 more]; PRKCH [PMID 1319997, 1374290, 1376928, 1599430, 1705565, 1708307 and 32 more]; PRKCQ [PMID 1319997, 1374290, 1376928, 1599430, 1705565, 1708307 and 47 more]; PRRT2 [PMID 1319997, 1708307, 2558572, 3144974, 8125934, 8316840 and 22 more]; RASGRP1 [PMID 1319997, 1374290, 1376928, 1599430, 1705565, 1708307 and 48 more]; RASGRP2 [PMID 1319997, 1374290, 1376928, 1599430, 1705565, 1708307 and 42 more]; RRAS [PMID 1319997, 1708307, 2558572, 3144974, 8125934, 8316840 and 29 more]; TRPC3 [PMID 1319997, 1374290, 1376928, 1599430, 1705565, 1708307 and 43 more].
- CBL changes the state of ARFGAP1 [PMID 1708307, 8125934, 8316840, 8903320, 9115251, 9388229 and 14 more]; CALM1, CALM2, CALM3 [PMID 1708307, 8125934, 8316840, 8903320, 9115251, 9398617 and 16 more]; CHN2 [PMID 1708307, 8125934, 8316840, 8903320, 9115251, 9398617 and 14 more]; HRAS [PMID 1379346, 1708307, 7637786, 7684828, 7828890, 8125934 and 44 more]; KRAS [PMID 1708307, 8125934, 8316840, 8903320, 9115251, 9398617 and 16 more]; NFATC2 [PMID 1708307, 8125934, 8316840, 8903320, 9115251, 9398617 and 14 more]; NRAS [PMID 1379346, 1708307, 8125934, 8316840, 8903320, 9115251 and 24 more]; PRKCA [PMID 1334462, 1708307, 2196173, 8125934, 8316840, 8319594 and 26 more]; PRKCB [PMID 1334462, 1708307, 2196173, 8125934, 8316840, 8319594 and 20 more]; PRKCD [PMID 1334462, 1708307, 2196173, 7499357, 7935392, 8125934 and 34 more]; PRKCE [PMID 1334462, 1708307, 2196173, 7737351, 8125934, 8316840 and 25 more]; PRKCG [PMID 1708307, 8125934, 8316840, 8319594, 8903320, 9115251 and 16 more]; PRKCH [PMID 1708307, 8125934, 8316840, 8319594, 8903320, 9115251 and 14 more]; PRKCQ [PMID 1334462, 1708307, 2196173, 3919143, 8125934, 8316840 and 27 more]; PRRT2 [PMID 1708307, 8125934, 8316840, 8903320, 9115251, 9398617 and 15 more]; RASGRP1 [PMID 1334462, 1708307, 2196173, 8125934, 8316840, 8903320 and 21 more]; RASGRP2 [PMID 1334462, 1708307, 2196173, 8125934, 8316840, 8903320 and 21 more]; RRAS [PMID 1708307, 8125934, 8316840, 8903320, 9115251, 9228027 and 22 more]; TRPC3 [PMID 1334462, 1708307, 2196173, 8125934, 8316840, 8903320 and 19 more].
- CD2AP changes the state of PIK3CA, PIK3CB, PIK3R1 [PMID 8617750, 9135143, 10353604, 10722704, 10867024, 11136732 and 6 more].
- FYN changes the state of ARFGAP1 [PMID 1708307, 8125934, 8316840, 8903320, 9115251, 9388229 and 14 more]; ARRB2 [PMID 16968782]; CALM1, CALM2, CALM3 [PMID 1708307, 8125934, 8316840, 8903320, 9115251, 9398617 and 16 more]; CHN2 [PMID 1708307, 8125934, 8316840, 8903320, 9115251, 9398617 and 15 more]; HRAS [PMID 1371879, 1377053, 1379346, 1569084, 1708307, 1721591 and 143 more]; KRAS [PMID 1371879, 1377053, 1569084, 1708307, 1721591, 1898771 and 121 more]; NFATC2 [PMID 1708307, 8125934, 8316840, 8903320, 9115251, 9398617 and 14 more]; NPHS2 [PMID 10504499, 12668668, 12846735, 15579503, 16543952, 18212058]; NRAS [PMID 1371879, 1377053, 1379346, 1569084, 1708307, 1721591 and 127 more]; PRKCA [PMID 1334462, 1708307, 2196173, 8125934, 8316840, 8319594 and 26 more]; PRKCB [PMID 1334462, 1708307, 2196173, 8125934, 8316840, 8319594 and 20 more]; PRKCD [PMID 1334462, 1708307, 2196173, 7499357, 7935392, 8125934 and 35 more]; PRKCE [PMID 1334462, 1708307, 2196173, 7737351, 8125934, 8316840 and 25 more]; PRKCG [PMID 1708307, 8125934, 8316840, 8319594, 8903320, 9115251 and 16 more]; PRKCH [PMID 1708307, 8125934, 8316840, 8319594, 8903320, 9115251 and 14 more]; PRKCQ [PMID 1334462, 1708307, 2196173, 3919143, 8125934, 8316840 and 27 more]; PRRT2 [PMID 1708307, 8125934, 8316840, 8903320, 9115251, 9398617 and 15 more]; RAC1 [PMID 1374684, 1381348, 2466336, 2833705, 7479768, 7543144 and 293 more]; RASGRP1 [PMID 1334462, 1708307, 2196173, 8125934, 8316840, 8903320 and 21 more]; RASGRP2 [PMID 1334462, 1708307, 2196173, 8125934, 8316840, 8903320 and 21 more]; RRAS [PMID 1708307, 7997267, 8125934, 8316840, 8903320, 9032297 and 28 more]; TRPC3 [PMID 1334462, 1708307, 2196173, 8125934, 8316840, 8903320 and 19 more].
- GAB1 changes the state of ABI1 [PMID 1374684, 1381348, 1652056, 2466336, 2833705, 7543144 and 163 more]; ABI2, WASF1 [PMID 1374684, 1381348, 1652056, 2466336, 2833705, 7543144 and 151 more]; ADAP1 [PMID 1652056, 7982920, 8052307, 9029085, 9307042, 9593664 and 24 more]; AKT1 [PMID 1374684, 1381348, 1652056, 2466336, 2833705, 7543144 and 193 more]; AKT2 [PMID 1374684, 1381348, 1652056, 2466336, 2833705, 7543144 and 149 more]; AKT3 [PMID 1374684, 1381348, 1652056, 2466336, 2833705, 7543144 and 144 more]; APC, ARHGEF4 [PMID 1652056, 7982920, 8052307, 9029085, 9307042, 9593664 and 24 more]; ARAP3 [PMID 1652056, 7982920, 8052307, 9029085, 9307042, 9593664 and 24 more]; ARF6 [PMID 1652056, 7982920, 8052307, 9029085, 9307042, 9593664 and 27 more]; BRK1, CYFIP2, NCKAP1, WASF2 [PMID 1374684, 1381348, 1652056, 2466336, 2833705, 7543144 and 159 more]; BTK [PMID 1374684, 1381348, 1652056, 2466336, 2833705, 7543144 and 159 more]; CYTH1 [PMID 1652056, 7982920, 8052307, 9029085, 9072969, 9307042 and 25 more]; CYTH2 [PMID 1652056, 7982920, 8052307, 9029085, 9072969, 9307042 and 27 more]; CYTH3 [PMID 1652056, 7982920, 8052307, 9029085, 9072969, 9307042 and 28 more]; DOK1 [PMID 1652056, 7982920, 8052307, 9029085, 9307042, 9593664 and 25 more]; EPS8 [PMID 1652056, 7982920, 8052307, 9029085, 9307042, 9593664 and 29 more]; GSN [PMID 1652056, 7982920, 8052307, 8744948, 9029085, 9307042 and 24 more]; HRAS [PMID 1549362, 1652056, 2116237, 2121370, 2833817, 7637787 and 55 more]; ITK [PMID 1374684, 1381348, 1652056, 2466336, 2833705, 7543144 and 147 more]; MTOR [PMID 1652056, 7982920, 8052307, 9029085, 9307042, 9593664 and 27 more]; PDPK1 [PMID 1374684, 1381348, 1652056, 2466336, 2833705, 7543144 and 147 more]; PIK3CA [PMID 1375946, 1381348, 1652056, 1718989, 7499247, 7513258 and 70 more]; RAC1 [PMID 1374684, 1381348, 1652056, 2466336, 2833705, 7479768 and 354 more]; SGK1 [PMID 1652056, 7982920, 8052307, 9029085, 9307042, 9593664 and 25 more]; SOS1 [PMID 1374684, 1381348, 1652056, 2466336, 2833705, 7543144 and 167 more]; VAV2 [PMID 1374684, 1381348, 1652056, 2466336, 2833705, 7543144 and 155 more].
- GRAP2 changes the state of ABI1 [PMID 1374684, 1381348, 1652056, 2466336, 2833705, 7543144 and 163 more]; ABI2, WASF1 [PMID 1374684, 1381348, 1652056, 2466336, 2833705, 7543144 and 151 more]; ADAP1 [PMID 1652056, 7982920, 8052307, 9029085, 9307042, 9593664 and 24 more]; AKT1 [PMID 1374684, 1381348, 1652056, 2466336, 2833705, 7543144 and 183 more]; AKT2 [PMID 1374684, 1381348, 1652056, 2466336, 2833705, 7543144 and 149 more]; AKT3 [PMID 1374684, 1381348, 1652056, 2466336, 2833705, 7543144 and 144 more]; APC, ARHGEF4 [PMID 1652056, 7982920, 8052307, 9029085, 9307042, 9593664 and 24 more]; ARAP3 [PMID 1652056, 7982920, 8052307, 9029085, 9307042, 9593664 and 24 more]; ARF6 [PMID 1652056, 7982920, 8052307, 9029085, 9307042, 9593664 and 27 more]; ARFGAP1 [PMID 1708307, 8125934, 8316840, 8903320, 9115251, 9388229 and 14 more]; BRK1, CYFIP2, NCKAP1, WASF2 [PMID 1374684, 1381348, 1652056, 2466336, 2833705, 7543144 and 159 more]; BTK [PMID 1374684, 1381348, 1652056, 2466336, 2833705, 7518558 and 157 more]; CALM1, CALM2, CALM3 [PMID 1708307, 8125934, 8316840, 8903320, 9115251, 9398617 and 16 more]; CHN2 [PMID 1708307, 8125934, 8316840, 8903320, 9115251, 9398617 and 14 more]; CYTH1 [PMID 1652056, 7982920, 8052307, 9029085, 9072969, 9307042 and 25 more]; CYTH2 [PMID 1652056, 7982920, 8052307, 9029085, 9072969, 9307042 and 27 more]; CYTH3 [PMID 1652056, 7982920, 8052307, 9029085, 9072969, 9307042 and 28 more]; DOK1 [PMID 1652056, 7982920, 8052307, 9029085, 9307042, 9593664 and 25 more]; EPS8 [PMID 1652056, 7982920, 8052307, 9029085, 9307042, 9593664 and 29 more]; GAB1 [PMID 1374684, 1381348, 1652056, 2466336, 2833705, 7543144 and 147 more]; GSN [PMID 1652056, 7982920, 8052307, 8744948, 9029085, 9307042 and 24 more]; HRAS [PMID 1379346, 1549362, 1652056, 1708307, 2116237, 2121370 and 106 more]; ITK [PMID 1652056, 7518558, 7982920, 8052307, 8629002, 8630736 and 29 more]; KRAS [PMID 1708307, 8125934, 8316840, 8903320, 9115251, 9398617 and 16 more]; MTOR [PMID 1652056, 7982920, 8052307, 9029085, 9307042, 9593664 and 27 more]; NFATC2 [PMID 1708307, 8125934, 8316840, 8903320, 9115251, 9398617 and 14 more]; NRAS [PMID 1379346, 1708307, 8125934, 8316840, 8903320, 9115251 and 24 more]; PDPK1 [PMID 1374684, 1381348, 1652056, 2466336, 2833705, 7543144 and 146 more]; PIK3CA [PMID 1652056, 7982920, 8052307, 9029085, 9307042, 9593664 and 23 more]; PRKCA [PMID 1334462, 1708307, 2196173, 7612269, 8034732, 8125934 and 31 more].
- GRAP2 changes the state of PRKCB [PMID 1334462, 1708307, 2196173, 7612269, 8034732, 8125934 and 25 more]; PRKCD [PMID 1334462, 1708307, 2196173, 7499357, 7612269, 7935392 and 39 more]; PRKCE [PMID 1334462, 1708307, 2196173, 7612269, 7737351, 8034732 and 30 more]; PRKCG [PMID 1708307, 8125934, 8316840, 8319594, 8903320, 9115251 and 16 more]; PRKCH [PMID 1708307, 8125934, 8316840, 8319594, 8903320, 9115251 and 14 more]; PRKCQ [PMID 1334462, 1708307, 2196173, 3919143, 7612269, 8034732 and 32 more]; PRRT2 [PMID 1708307, 8125934, 8316840, 8903320, 9115251, 9398617 and 15 more]; RAC1 [PMID 1374684, 1381348, 1652056, 2466336, 2833705, 7543144 and 210 more]; RASGRP1 [PMID 1334462, 1708307, 2196173, 7612269, 8034732, 8125934 and 26 more]; RASGRP2 [PMID 1334462, 1708307, 2196173, 7612269, 8034732, 8125934 and 26 more]; RRAS [PMID 1708307, 8125934, 8316840, 8903320, 9115251, 9228027 and 22 more]; SGK1 [PMID 1652056, 7982920, 8052307, 9029085, 9307042, 9593664 and 25 more]; SOS1 [PMID 1374684, 1381348, 1652056, 2466336, 2833705, 7543144 and 156 more]; TRPC3 [PMID 1334462, 1708307, 2196173, 7612269, 8034732, 8125934 and 24 more]; VAV2 [PMID 1374684, 1381348, 1652056, 2466336, 2833705, 7543144 and 145 more].
- GRB2 changes the state of ABI1 [PMID 1372019, 1374684, 1381348, 1652056, 2466336, 2833705 and 168 more]; ABI2, WASF1 [PMID 1372019, 1374684, 1381348, 1652056, 2466336, 2833705 and 156 more]; ADAP1 [PMID 1652056, 7982920, 8052307, 9029085, 9307042, 9593664 and 24 more]; AKT1 [PMID 1372019, 1374684, 1381348, 1652056, 2466336, 2833705 and 198 more]; AKT2 [PMID 1372019, 1374684, 1381348, 1652056, 2466336, 2833705 and 154 more]; AKT3 [PMID 1372019, 1374684, 1381348, 1652056, 2466336, 2833705 and 149 more]; APC, ARHGEF4 [PMID 1652056, 7982920, 8052307, 9029085, 9307042, 9593664 and 24 more]; ARAP3 [PMID 1652056, 7982920, 8052307, 9029085, 9307042, 9593664 and 24 more]; ARF6 [PMID 1652056, 7982920, 8052307, 9029085, 9307042, 9593664 and 27 more]; BRK1, CYFIP2, NCKAP1, WASF2 [PMID 1372019, 1374684, 1381348, 1652056, 2466336, 2833705 and 164 more]; BTK [PMID 1372019, 1374684, 1381348, 1652056, 2466336, 2833705 and 157 more]; CYTH1 [PMID 1652056, 7982920, 8052307, 9029085, 9072969, 9307042 and 25 more]; CYTH2 [PMID 1652056, 7982920, 8052307, 9029085, 9072969, 9307042 and 27 more]; CYTH3 [PMID 1652056, 7982920, 8052307, 9029085, 9072969, 9307042 and 28 more]; DOK1 [PMID 1652056, 7982920, 8052307, 9029085, 9307042, 9593664 and 26 more]; EPS8, SOS1 [PMID 1652056, 7982920, 8052307, 9029085, 9307042, 9593664 and 29 more]; GAB1 [PMID 1652056, 7982920, 8052307, 9029085, 9307042, 9593664 and 33 more]; GSN [PMID 1652056, 7982920, 8052307, 8744948, 9029085, 9307042 and 24 more]; HRAS [PMID 1371879, 1377053, 1379346, 1460037, 1532814, 1549362 and 247 more]; ITK [PMID 1652056, 7518558, 7982920, 8052307, 8629002, 8630736 and 29 more]; MTOR [PMID 1614535, 1652056, 7982920, 8052307, 9029085, 9307042 and 30 more]; PDPK1 [PMID 1372019, 1374684, 1381348, 1652056, 2466336, 2833705 and 151 more]; PIK3CA [PMID 1375946, 1381348, 1652056, 1718989, 7499247, 7513258 and 62 more]; RAC1 [PMID 1372019, 1374684, 1381348, 1652056, 2466336, 2833705 and 328 more]; SGK1 [PMID 1652056, 7982920, 8052307, 9029085, 9307042, 9593664 and 25 more]; VAV2 [PMID 1372019, 1374684, 1381348, 1652056, 2466336, 2833705 and 150 more].
- HCK changes the state of ARFGAP1 [PMID 1708307, 8125934, 8316840, 8903320, 9115251, 9388229 and 14 more]; CALM1, CALM2, CALM3 [PMID 1708307, 8125934, 8316840, 8903320, 9115251, 9398617 and 16 more]; CHN2 [PMID 1708307, 8125934, 8316840, 8903320, 9115251, 9398617 and 14 more]; HRAS [PMID 1379346, 1708307, 7637786, 7684828, 7828890, 8125934 and 44 more]; KRAS [PMID 1708307, 8125934, 8316840, 8903320, 9115251, 9398617 and 22 more]; NFATC2 [PMID 1708307, 8125934, 8316840, 8903320, 9115251, 9398617 and 14 more]; NRAS [PMID 1379346, 1708307, 8125934, 8316840, 8903320, 9115251 and 24 more]; PRKCA [PMID 1334462, 1708307, 2196173, 8125934, 8316840, 8319594 and 26 more]; PRKCB [PMID 1334462, 1708307, 2196173, 8125934, 8316840, 8319594 and 20 more]; PRKCD [PMID 1334462, 1708307, 2196173, 7499357, 7935392, 8125934 and 35 more]; PRKCE [PMID 1334462, 1708307, 2196173, 7737351, 8125934, 8316840 and 25 more]; PRKCG [PMID 1708307, 8125934, 8316840, 8319594, 8903320, 9115251 and 16 more]; PRKCH [PMID 1708307, 8125934, 8316840, 8319594, 8903320, 9115251 and 14 more]; PRKCQ [PMID 1334462, 1708307, 2196173, 3919143, 8125934, 8316840 and 27 more]; PRRT2 [PMID 1708307, 8125934, 8316840, 8903320, 9115251, 9398617 and 15 more]; RASGRP1 [PMID 1334462, 1708307, 2196173, 8125934, 8316840, 8903320 and 21 more]; RASGRP2 [PMID 1334462, 1708307, 2196173, 8125934, 8316840, 8903320 and 21 more]; RRAS [PMID 1708307, 8125934, 8316840, 8903320, 9115251, 9228027 and 22 more]; TRPC3 [PMID 1334462, 1708307, 2196173, 8125934, 8316840, 8903320 and 19 more].
- HRAS changes the state of ABI1 [PMID 1652056, 7982920, 8052307, 9029085, 9307042, 9593664 and 38 more]; ABI2, WASF1 [PMID 1652056, 7982920, 8052307, 9029085, 9307042, 9593664 and 25 more]; ADAP1 [PMID 1652056, 7982920, 8052307, 9029085, 9307042, 9593664 and 24 more]; AKT1 [PMID 1652056, 7637810, 7982920, 8052307, 8524413, 8617294 and 63 more]; AKT2, AKT3 [PMID 1652056, 7982920, 8052307, 9029085, 9307042, 9512493 and 24 more]; APC, ARHGEF4 [PMID 1652056, 7982920, 8052307, 9029085, 9307042, 9593664 and 24 more]; ARAP3 [PMID 1652056, 7982920, 8052307, 9029085, 9307042, 9593664 and 24 more]; ARF6 [PMID 1652056, 7982920, 8052307, 9029085, 9307042, 9593664 and 27 more]; BRK1, CYFIP2, NCKAP1 [PMID 1652056, 7982920, 8052307, 9029085, 9307042, 9593664 and 35 more]; BTK, ITK [PMID 1652056, 7982920, 8052307, 9029085, 9307042, 9326591 and 24 more]; CYTH1 [PMID 1652056, 7982920, 8052307, 9029085, 9072969, 9307042 and 25 more]; CYTH2 [PMID 1652056, 7982920, 8052307, 9029085, 9072969, 9307042 and 27 more]; CYTH3 [PMID 1652056, 7982920, 8052307, 9029085, 9072969, 9307042 and 28 more]; DOK1 [PMID 1652056, 7982920, 8052307, 9029085, 9307042, 9593664 and 25 more]; EPS8, SOS1 [PMID 1652056, 7982920, 8052307, 9029085, 9307042, 9593664 and 29 more]; GAB1 [PMID 1652056, 7982920, 8052307, 9029085, 9307042, 9593664 and 28 more]; GSN [PMID 1652056, 7982920, 8052307, 8744948, 9029085, 9307042 and 24 more]; MTOR [PMID 1652056, 7982920, 8052307, 9029085, 9307042, 9593664 and 27 more]; PDPK1 [PMID 1652056, 7982920, 8052307, 9029085, 9307042, 9593664 and 25 more]; PIK3CA [PMID 1375946, 1381348, 1652056, 1718989, 7499247, 7513258 and 55 more]; RAC1 [PMID 1652056, 7627555, 7982920, 8052307, 9029085, 9307042 and 67 more]; SGK1 [PMID 1652056, 7982920, 8052307, 9029085, 9307042, 9593664 and 25 more]; VAV2 [PMID 1652056, 7982920, 8052307, 9029085, 9307042, 9438848 and 25 more]; WASF2 [PMID 1652056, 7982920, 8052307, 9029085, 9307042, 9593664 and 34 more].
- ITK changes the state of ARFGAP1 [PMID 1708307, 8125934, 8316840, 8903320, 9115251, 9388229 and 14 more]; CALM1, CALM2, CALM3 [PMID 1708307, 8125934, 8316840, 8903320, 9115251, 9398617 and 16 more]; CHN2 [PMID 1708307, 8125934, 8316840, 8903320, 9115251, 9398617 and 14 more]; HRAS [PMID 1379346, 1708307, 7637786, 7684828, 7828890, 8125934 and 44 more]; KRAS [PMID 1708307, 8125934, 8316840, 8903320, 9115251, 9398617 and 16 more]; NFATC2 [PMID 1708307, 8125934, 8316840, 8903320, 9115251, 9398617 and 14 more]; NRAS [PMID 1379346, 1708307, 8125934, 8316840, 8903320, 9115251 and 24 more]; PRKCA [PMID 1708307, 7612269, 8034732, 8125934, 8316840, 8319594 and 28 more]; PRKCB [PMID 1708307, 7612269, 8034732, 8125934, 8316840, 8319594 and 22 more]; PRKCD [PMID 1708307, 7499357, 7612269, 7935392, 8034732, 8125934 and 36 more]; PRKCE [PMID 1708307, 7612269, 7737351, 8034732, 8125934, 8316840 and 27 more]; PRKCG [PMID 1708307, 8125934, 8316840, 8319594, 8903320, 9115251 and 16 more]; PRKCH [PMID 1708307, 8125934, 8316840, 8319594, 8903320, 9115251 and 14 more]; PRKCQ [PMID 1708307, 3919143, 7612269, 8034732, 8125934, 8316840 and 29 more]; PRRT2 [PMID 1708307, 8125934, 8316840, 8903320, 9115251, 9398617 and 15 more]; RASGRP1 [PMID 1708307, 7612269, 8034732, 8125934, 8316840, 8903320 and 23 more]; RASGRP2 [PMID 1708307, 7612269, 8034732, 8125934, 8316840, 8903320 and 23 more]; RRAS [PMID 1708307, 8125934, 8316840, 8903320, 9115251, 9228027 and 22 more]; TRPC3 [PMID 1708307, 7612269, 8034732, 8125934, 8316840, 8903320 and 21 more].
- Each of KIRREL1, NPHS1, NPHS2 changes the state of ARFGAP1 [PMID 1708307, 8125934, 8316840, 8903320, 9115251, 9388229 and 14 more]; CALM1, CALM2, CALM3 [PMID 1708307, 8125934, 8316840, 8903320, 9115251, 9398617 and 16 more]; CHN2 [PMID 1708307, 8125934, 8316840, 8903320, 9115251, 9398617 and 14 more]; HRAS [PMID 1379346, 1708307, 7637786, 7684828, 7828890, 8125934 and 44 more]; KRAS [PMID 1708307, 8125934, 8316840, 8903320, 9115251, 9398617 and 16 more]; NFATC2 [PMID 1708307, 8125934, 8316840, 8903320, 9115251, 9398617 and 14 more]; NRAS [PMID 1379346, 1708307, 8125934, 8316840, 8903320, 9115251 and 24 more]; PIK3CA, PIK3CB, PIK3R1 [PMID 8617750, 9135143, 10353604, 10722704, 10867024, 11136732 and 6 more]; PRKCA [PMID 1708307, 8125934, 8316840, 8319594, 8486706, 8903320 and 22 more]; PRKCB, PRKCG [PMID 1708307, 8125934, 8316840, 8319594, 8903320, 9115251 and 16 more]; PRKCD [PMID 1708307, 7935392, 8125934, 8316840, 8319594, 8903320 and 20 more]; PRKCE [PMID 1708307, 7737351, 8125934, 8316840, 8319594, 8486706 and 20 more]; PRKCH [PMID 1708307, 8125934, 8316840, 8319594, 8903320, 9115251 and 14 more]; PRKCQ [PMID 1708307, 3919143, 8125934, 8316840, 8319594, 8903320 and 20 more]; PRRT2 [PMID 1708307, 8125934, 8316840, 8903320, 9115251, 9398617 and 15 more]; RASGRP1 [PMID 1708307, 8125934, 8316840, 8903320, 9115251, 9398617 and 15 more]; RASGRP2 [PMID 1708307, 8125934, 8316840, 8903320, 9115251, 9398617 and 15 more]; RRAS [PMID 1708307, 8125934, 8316840, 8903320, 9115251, 9228027 and 22 more]; TRPC3 [PMID 1708307, 8125934, 8316840, 8903320, 9115251, 9398617 and 14 more]; TRPC6 [PMID 17079490, 17197445].
- KRAS changes the state of ABI1 [PMID 1652056, 7982920, 8052307, 9029085, 9307042, 9593664 and 38 more]; ABI2, WASF1 [PMID 1652056, 7982920, 8052307, 9029085, 9307042, 9593664 and 25 more]; ADAP1 [PMID 1652056, 7982920, 8052307, 9029085, 9307042, 9593664 and 24 more]; AKT1 [PMID 1652056, 7637810, 7982920, 8052307, 8524413, 8617294 and 63 more]; AKT2, AKT3 [PMID 1652056, 7982920, 8052307, 9029085, 9307042, 9512493 and 24 more]; APC, ARHGEF4 [PMID 1652056, 7982920, 8052307, 9029085, 9307042, 9593664 and 24 more]; ARAP3 [PMID 1652056, 7982920, 8052307, 9029085, 9307042, 9593664 and 24 more]; ARF6 [PMID 1652056, 7982920, 8052307, 9029085, 9307042, 9593664 and 27 more]; BRK1, CYFIP2, NCKAP1 [PMID 1652056, 7982920, 8052307, 9029085, 9307042, 9593664 and 35 more]; BTK, ITK [PMID 1652056, 7982920, 8052307, 9029085, 9307042, 9326591 and 24 more]; CYTH1 [PMID 1652056, 7982920, 8052307, 9029085, 9072969, 9307042 and 25 more]; CYTH2 [PMID 1652056, 7982920, 8052307, 9029085, 9072969, 9307042 and 27 more]; CYTH3 [PMID 1652056, 7982920, 8052307, 9029085, 9072969, 9307042 and 28 more]; DOK1 [PMID 1652056, 7982920, 8052307, 9029085, 9307042, 9593664 and 25 more]; EPS8, SOS1 [PMID 1652056, 7982920, 8052307, 9029085, 9307042, 9593664 and 29 more]; GAB1 [PMID 1652056, 7982920, 8052307, 9029085, 9307042, 9593664 and 28 more]; GSN [PMID 1652056, 7982920, 8052307, 8744948, 9029085, 9307042 and 24 more]; HRAS [PMID 1549362, 1652056, 2116237, 2121370, 2833817, 7637787 and 55 more]; MTOR [PMID 1652056, 7982920, 8052307, 9029085, 9307042, 9593664 and 28 more]; PDPK1 [PMID 1652056, 7982920, 8052307, 9029085, 9307042, 9593664 and 25 more]; PIK3CA [PMID 1652056, 7982920, 8052307, 9029085, 9307042, 9593664 and 23 more]; RAC1 [PMID 1652056, 7627555, 7982920, 8052307, 9029085, 9307042 and 67 more]; SGK1 [PMID 1652056, 7982920, 8052307, 9029085, 9307042, 9593664 and 25 more]; VAV2 [PMID 1652056, 7982920, 8052307, 9029085, 9307042, 9438848 and 25 more]; WASF2 [PMID 1652056, 7982920, 8052307, 9029085, 9307042, 9593664 and 34 more].

Genes (99): ABI1, ABI2, ADAP1, AKT1, AKT2, AKT3, APC, ARAP3, ARF6, ARFGAP1, ARHGEF4, ARRB2, BAD, BLK, BLNK, BRK1, BTK, CALM1, CALM2, CALM3, CBL, CD2AP, CHN2, CYFIP2, CYTH1, CYTH2, CYTH3, DOK1, EPS8, F2RL2, FGR, FYN, GAB1, GRAP2, GRB2, GSN, HCK, HRAS, ITK, JUN, KIRREL1, KRAS, LAT, LCK, LCP2, LYN, MAP2K4, MAPK10, MAPK8, MAPK9, MTOR, NCK1, NCK2, NCKAP1, NFATC2, NPHS1, NPHS2, NRAS, PARD6A, PDGFB, PDGFRB, PDPK1, PIK3CA, PIK3CB, PIK3R1, PLCB1, PLCB2, PLCB3, PLCG1, PLCG2, PRKCA, PRKCB, PRKCD, PRKCE, PRKCG, PRKCH, PRKCI, PRKCQ, PRKCZ, PRRT2, PTK2, RAC1, RASGRP1, RASGRP2, RRAS, SGK1, SOS1, SRC, SYK, TJP1, TRPC3, TRPC6, VAV1, VAV2, WASF1, WASF2, WASL, YES1, ZAP70
Small molecules (4): 1D-myo-inositol 1,4,5-trisphosphate; GTP; estrogen; sphingosine 1-phosphate

Pathway: Nephrin/Neph1 signaling in the kidney podocyte